Transport, Outer Membrane Porin in Escherichia coli SE15 (part 1 of 2)
Subsystem of iECSF_1327, a genome-scale metabolic model of Escherichia coli SE15. It holds 271 reactions and 7 genes.

reaction | equation | compartment | EC | gene rule | PMID
12PPDRtex: (R)-Propane-1,2-diol transport via diffusion (extracellular to periplasm) | (R)-Propane-1,2-diol [extracellular space] <-> (R)-Propane-1,2-diol [periplasm] | several | - | ECSF_0244 or ECSF_0850 or ECSF_1329 or ECSF_2097 | -
12PPDStex: (S)-Propane-1,2-diol transport via diffusion (extracellular to periplasm) | (S)-Propane-1,2-diol [extracellular space] <-> (S)-Propane-1,2-diol [periplasm] | several | - | ECSF_0244 or ECSF_0850 or ECSF_1329 or ECSF_2097 | -
23CAMPtex: 23cAMP transport via diffusion (extracellular to periplasm) | 2',3'-Cyclic AMP [extracellular space] <-> 2',3'-Cyclic AMP [periplasm] | several | - | ECSF_0244 or ECSF_0850 or ECSF_1329 or ECSF_2097 | -
23CCMPtex: 23cCMP transport via diffusion (extracellular to periplasm) | 2',3'-Cyclic CMP [extracellular space] <-> 2',3'-Cyclic CMP [periplasm] | several | - | ECSF_0244 or ECSF_0850 or ECSF_1329 or ECSF_2097 | -
23CGMPtex: 23cGMP transport via diffusion (extracellular to periplasm) | 2',3'-Cyclic GMP [extracellular space] <-> 2',3'-Cyclic GMP [periplasm] | several | - | ECSF_0244 or ECSF_0850 or ECSF_1329 or ECSF_2097 | -
23CUMPtex: 23cUMP transport via diffusion (extracellular to periplasm) | 2',3'-Cyclic UMP [extracellular space] <-> 2',3'-Cyclic UMP [periplasm] | several | - | ECSF_0244 or ECSF_0850 or ECSF_1329 or ECSF_2097 | -
23DAPPAtex: 2,3-diaminopropionate transport via diffusion | 2,3-diaminopropionate [extracellular space] <-> 2,3-diaminopropionate [periplasm] | several | - | ECSF_0244 or ECSF_0850 or ECSF_1329 or ECSF_2097 | -
26DAHtex: Meso-2,6-Diaminoheptanedioate transport via diffusion (extracellular to periplasm) | Meso-2,6-Diaminoheptanedioate [extracellular space] <-> Meso-2,6-Diaminoheptanedioate [periplasm] | several | - | ECSF_0244 or ECSF_0850 or ECSF_1329 or ECSF_2097 | -
34dhpactex: Dihydroxyphenylacetaldehyde transport via diffusion (extracellular to periplasm) | 3,4-Dihydroxyphenylacetaldehyde [extracellular space] <-> 3,4-Dihydroxyphenylacetaldehyde [periplasm] | several | - | ECSF_0244 or ECSF_0850 or ECSF_1329 or ECSF_2097 | -
3AMPtex: 3AMP transport via diffusion (extracellular to periplasm) | 3 AMP [extracellular space] <-> 3 AMP [periplasm] | several | - | ECSF_0244 or ECSF_0850 or ECSF_1329 or ECSF_2097 | -
3CMPtex: 3CMP transport via diffusion (extracellular to periplasm) | 3 CMP [extracellular space] <-> 3 CMP [periplasm] | several | - | ECSF_0244 or ECSF_0850 or ECSF_1329 or ECSF_2097 | -
3GMPtex: 3GMP transport via diffusion (extracellular to periplasm) | Guanosine 3 phosphate [extracellular space] <-> Guanosine 3 phosphate [periplasm] | several | - | ECSF_0850 or ECSF_1329 or ECSF_2097 or ECSF_0244 | -
3PEPTtex: LalaDgluMdap (tripeptide) transport via diffusion (extracellular to periplasm) | L-alanine-D-glutamate-meso-2,6-diaminoheptanedioate [extracellular space] <-> L-alanine-D-glutamate-meso-2,6-diaminoheptanedioate [periplasm] | several | - | ECSF_0244 or ECSF_0850 or ECSF_1329 or ECSF_2097 | -
3UMPtex: 3UMP transport via diffusion (extracellular to periplasm) | 3 UMP [extracellular space] <-> 3 UMP [periplasm] | several | - | ECSF_0244 or ECSF_0850 or ECSF_1329 or ECSF_2097 | -
4HOXPACDtex: 4-hydroxyphenylacetaldehyde transport via diffusion (extracellular to periplasm) | 4-Hydroxyphenylacetaldehyde [extracellular space] <-> 4-Hydroxyphenylacetaldehyde [periplasm] | several | - | ECSF_0244 or ECSF_0850 or ECSF_1329 or ECSF_2097 | -
4PEPTtex: LalaDgluMdapDala (pentapeptide) transport via diffusion (extracellular to periplasm) | L-alanine-D-glutamate-meso-2,6-diaminoheptanedioate-D-alanine [extracellular space] <-> L-alanine-D-glutamate-meso-2,6-diaminoheptanedioate-D-alanine [periplasm] | several | - | ECSF_0244 or ECSF_0850 or ECSF_1329 or ECSF_2097 | -
5DGLCNtex: 5-Dehydro-D-gluconate transport via diffusion (extracellular to periplasm) | 5-Dehydro-D-gluconate [extracellular space] <-> 5-Dehydro-D-gluconate [periplasm] | several | - | ECSF_0244 or ECSF_0850 or ECSF_2097 or ECSF_1329 | -
5MTRtex: 5-Methylthio-D-ribose transport via proton diffusion (extracellular to periplasm) | 5-Methylthio-D-ribose [extracellular space] <-> 5-Methylthio-D-ribose [periplasm] | several | - | ECSF_1329 or ECSF_0850 or ECSF_2097 or ECSF_0244 | -
3HPPtex: 3-hydroxypropionate transport via diffusion (extracellular to periplasm) | 3-Hydroxypropanoate [extracellular space] <-> 3-Hydroxypropanoate [periplasm] | several | - | ECSF_1329 or ECSF_0850 or ECSF_2097 or ECSF_0244 | -
ABUTtex: 4-aminobutyrate transport via diffusion (extracellular to periplasm) | 4-Aminobutanoate [extracellular space] <-> 4-Aminobutanoate [periplasm] | several | - | ECSF_0244 or ECSF_0850 or ECSF_1329 or ECSF_2097 | -
ACALDtex: Acetaldehyde transport via diffusion (extracellular to periplasm) | Acetaldehyde [extracellular space] <-> Acetaldehyde [periplasm] | several | - | ECSF_0244 or ECSF_0850 or ECSF_1329 or ECSF_2097 | -
ACGAL1Ptex: N-acetyl-D-galactosamine 1-phosphate transport via diffusion (extracellular to periplasm) | N-Acetyl-D-galactosamine 1-phosphate [extracellular space] <-> N-Acetyl-D-galactosamine 1-phosphate [periplasm] | several | - | ECSF_0244 or ECSF_0850 or ECSF_1329 or ECSF_2097 | -
ACGALtex: N-acetyl-D-galactosamine transport via diffusion (extracellular to periplasm) | N-Acetyl-D-galactosamine [extracellular space] <-> N-Acetyl-D-galactosamine [periplasm] | several | - | ECSF_0244 or ECSF_0850 or ECSF_1329 or ECSF_2097 | -
ACGAM1Ptex: N-acetyl-D-glucosamine 1-phosphate transport via diffusion (extracellular to periplasm) | N-Acetyl-D-glucosamine 1-phosphate [extracellular space] <-> N-Acetyl-D-glucosamine 1-phosphate [periplasm] | several | - | ECSF_0244 or ECSF_0850 or ECSF_1329 or ECSF_2097 | -
ACACtex: Acetoacetate transport via diffusion (extracellular to periplasm) | Acetoacetate [extracellular space] <-> Acetoacetate [periplasm] | several | - | ECSF_0244 or ECSF_0850 or ECSF_1329 or ECSF_2097 | -
ACGAtex: N-Acetyl-D-glucosamine transport via diffusion (extracellular to periplasm) | N-Acetyl-D-glucosamine [extracellular space] <-> N-Acetyl-D-glucosamine [periplasm] | several | - | ECSF_0244 or ECSF_0850 or ECSF_1329 or ECSF_2097 | -
ACSERtex: O-Acetyl-L-serine transport via diffusion (extracellular to periplasm) | O-Acetyl-L-serine [extracellular space] <-> O-Acetyl-L-serine [periplasm] | several | - | ECSF_1329 or ECSF_2097 or ECSF_0244 or ECSF_0850 | -
ACtex: Acetate transport via diffusion (extracellular to periplasm) | Acetate [extracellular space] <-> Acetate [periplasm] | several | - | ECSF_0244 or ECSF_0850 or ECSF_1329 or ECSF_2097 | -
ACMANAtex: N-acetyl-D-mannosamine transport via diffusion (extracellular to periplasm) | N-Acetyl-D-mannosamine [extracellular space] <-> N-Acetyl-D-mannosamine [periplasm] | several | - | ECSF_0244 or ECSF_0850 or ECSF_1329 or ECSF_2097 | -
ADEtex: Adenine transport via diffusion (extracellular to periplasm) | Adenine [extracellular space] <-> Adenine [periplasm] | several | - | ECSF_0244 or ECSF_0850 or ECSF_1329 or ECSF_2097 | -
ACMUMtex: N-acetylmuramate transport via diffusion (extracellular to periplasm) | N-Acetylmuramate [extracellular space] -> N-Acetylmuramate [periplasm] | several | - | ECSF_0244 or ECSF_0850 or ECSF_1329 or ECSF_2097 | -
AKGtex: Alpha-ketoglutarate transport via diffusion (extracellular to periplasm) | 2-Oxoglutarate [extracellular space] <-> 2-Oxoglutarate [periplasm] | several | - | ECSF_0244 or ECSF_0850 or ECSF_1329 or ECSF_2097 | -
ALAALAtex: D-alanyl-D-alanine (DalaDala) transport via diffusion (extracellular to periplasm) | D-Alanyl-D-alanine [extracellular space] <-> D-Alanyl-D-alanine [periplasm] | several | - | ECSF_0244 or ECSF_0850 or ECSF_1329 or ECSF_2097 | -
AGMtex: Agmatine transport via diffusion (extracellular to periplasm) | Agmatine [extracellular space] <-> Agmatine [periplasm] | several | - | ECSF_0244 or ECSF_0850 or ECSF_1329 or ECSF_2097 | -
ALAtex: L-alanine transport via diffusion (extracellular to periplasm) | L-Alanine [extracellular space] <-> L-Alanine [periplasm] | several | - | ECSF_0244 or ECSF_0850 or ECSF_1329 or ECSF_2097 | -
ALLTNtex: Allantoin transport via diffusion (extracellular to periplasm) | Allantoin [extracellular space] <-> Allantoin [periplasm] | several | - | ECSF_0244 or ECSF_0850 or ECSF_1329 or ECSF_2097 | -
ALLtex: Allose transport via diffusion (extracellular to periplasm) | D-Allose [extracellular space] <-> D-Allose [periplasm] | several | - | ECSF_0244 or ECSF_0850 or ECSF_1329 or ECSF_2097 | -
ARBTtex: Arbutin transport via diffusion (extracellular to periplasm) | Arbutin [extracellular space] -> Arbutin [periplasm] | several | - | ECSF_2097 or ECSF_1329 or ECSF_0244 or ECSF_0850 | -
AMPtex: AMP transport via diffusion (extracellular to periplasm) | AMP [extracellular space] <-> AMP [periplasm] | several | - | ECSF_2097 or ECSF_0850 or ECSF_1329 or ECSF_0244 | -
ANHGMtex: GlcNAc-anhMurNAc transport via diffusion (extracellular to periplasm) | N-Acetyl-D-glucosamine(anhydrous)N-Acetylmuramic acid [extracellular space] <-> N-Acetyl-D-glucosamine(anhydrous)N-Acetylmuramic acid [periplasm] | several | - | ECSF_0244 or ECSF_0850 or ECSF_1329 or ECSF_2097 | -
ARBtex: L-arabinose transport via diffusion (extracellular to periplasm) | L-Arabinose [extracellular space] <-> L-Arabinose [periplasm] | several | - | ECSF_0244 or ECSF_0850 or ECSF_1329 or ECSF_2097 | -
ARGtex: L-arginine transport via diffusion (extracellular to periplasm) | L-Arginine [extracellular space] <-> L-Arginine [periplasm] | several | - | ECSF_0244 or ECSF_0850 or ECSF_1329 or ECSF_2097 | -
ASCBtex: L-ascorbate transport via diffusion (extracellular to periplasm) | L-Ascorbate [extracellular space] <-> L-Ascorbate [periplasm] | several | - | ECSF_0244 or ECSF_0850 or ECSF_1329 or ECSF_2097 | -
ASPtex: L-aspartate transport via diffusion (extracellular to periplasm) | L-Aspartate [extracellular space] <-> L-Aspartate [periplasm] | several | - | ECSF_0244 or ECSF_0850 or ECSF_1329 or ECSF_2097 | -
ASNtex: L-asparagine transport via diffusion (extracellular to periplasm) | L-Asparagine [extracellular space] <-> L-Asparagine [periplasm] | several | - | ECSF_0244 or ECSF_0850 or ECSF_1329 or ECSF_2097 | -
ASO3tex: Arsenite transport via diffusion (extracellular to periplasm) | Arsenite [extracellular space] <-> Arsenite [periplasm] | several | - | ECSF_0244 or ECSF_0850 or ECSF_1329 or ECSF_2097 | -
BALAtex: Beta-alanine transport via diffusion (extracellular to periplasm) | Beta-Alanine [extracellular space] <-> Beta-Alanine [periplasm] | several | - | ECSF_0244 or ECSF_0850 or ECSF_1329 or ECSF_2097 | -
CD2tex: Cadmium (Cd+2) transport via diffusion (extracellular to periplasm) | Cadmium [extracellular space] <-> Cadmium [periplasm] | several | - | ECSF_0244 or ECSF_0850 or ECSF_1329 or ECSF_2097 | -
BTNtex: Biotin transport via diffusion (extracellular to periplasm) | Biotin [extracellular space] <-> Biotin [periplasm] | several | - | ECSF_2097 or ECSF_1329 or ECSF_0244 or ECSF_0850 | -
BUTSO3tex: Butanesulfonate transport via diffusion (extracellular to periplasm) | Butanesulfonate [extracellular space] <-> Butanesulfonate [periplasm] | several | - | ECSF_0244 or ECSF_0850 or ECSF_1329 or ECSF_2097 | -
BUTtex: Butyrate transport via diffusion (extracellular to periplasm) | Butyrate (n-C4:0) [extracellular space] <-> Butyrate (n-C4:0) [periplasm] | several | - | ECSF_0244 or ECSF_0850 or ECSF_1329 or ECSF_2097 | -
CA2tex: Calcium (Ca+2) transport via diffusion (extracellular to periplasm) | Calcium [extracellular space] <-> Calcium [periplasm] | several | 3.6.3.8 | ECSF_0244 or ECSF_0850 or ECSF_1329 or ECSF_2097 | -
CGLYtex: L-Cysteinylglycine transport via diffusion (extracellular to periplasm) | Cys Gly [extracellular space] <-> Cys Gly [periplasm] | several | - | ECSF_0244 or ECSF_0850 or ECSF_1329 or ECSF_2097 | -
CHLtex: Choline transport via diffusion (extracellular to periplasm) | Choline [extracellular space] <-> Choline [periplasm] | several | - | ECSF_0244 or ECSF_0850 or ECSF_1329 or ECSF_2097 | -
CHTBStex: Chitobiose transport via diffusion (extracellular to periplasm) | N,N'-diacetylchitobiose [extracellular space] <-> N,N'-diacetylchitobiose [periplasm] | several | - | ECSF_2097 or ECSF_0850 or ECSF_1329 or ECSF_0244 | -
CO2tex: CO2 transport via diffusion (extracellular to periplasm) | CO2 [extracellular space] <-> CO2 [periplasm] | several | - | ECSF_0244 or ECSF_0850 or ECSF_1329 or ECSF_2097 | -
CITtex: Citrate transport via diffusion (extracellular to periplasm) | Citrate [extracellular space] <-> Citrate [periplasm] | several | - | ECSF_0244 or ECSF_0850 or ECSF_1329 or ECSF_2097 | -
COBALT2tex: Cobalt (Co+2) transport via diffusion (extracellular to periplasm) | Co2+ [extracellular space] <-> Co2+ [periplasm] | several | - | ECSF_0244 or ECSF_0850 or ECSF_1329 or ECSF_2097 | -
CLtex: Chloride (Cl-1) transport via diffusion (extracellular to periplasm) | Chloride [extracellular space] <-> Chloride [periplasm] | several | - | ECSF_0244 or ECSF_0850 or ECSF_1329 or ECSF_2097 | -
CMPtex: CMP transport via diffusion (extracellular to periplasm) | CMP [extracellular space] <-> CMP [periplasm] | several | - | ECSF_0244 or ECSF_0850 or ECSF_1329 or ECSF_2097 | -
CMtex: Chloramphenicol transport via diffusion (extracellular to periplasm) | Chloramphenicol [extracellular space] <-> Chloramphenicol [periplasm] | several | - | ECSF_1329 or ECSF_2097 or ECSF_0850 or ECSF_0244 | -
CYANtex: Cyanide transport via diffusion (extracellular to periplasm) | Hydrogen cyanide [extracellular space] <-> Hydrogen cyanide [periplasm] | several | - | ECSF_0244 or ECSF_0850 or ECSF_1329 or ECSF_2097 | -
CYNTtex: Cyanate transport via diffusion (extracellular to periplasm) | Cyanate [extracellular space] <-> Cyanate [periplasm] | several | - | ECSF_0244 or ECSF_0850 or ECSF_1329 or ECSF_2097 | -
CRNDtex: D-carnitine transport via diffusion (extracellular to periplasm) | D-Carnitine [extracellular space] <-> D-Carnitine [periplasm] | several | - | ECSF_1329 or ECSF_2097 or ECSF_0850 or ECSF_0244 | -
CYSDtex: D-cysteine transport via diffusion (extracellular to periplasm) | D-Cysteine [extracellular space] <-> D-Cysteine [periplasm] | several | - | ECSF_0244 or ECSF_0850 or ECSF_1329 or ECSF_2097 | -
CRNtex: L-carnitine transport via diffusion (extracellular to periplasm) | L-Carnitine [extracellular space] <-> L-Carnitine [periplasm] | several | - | ECSF_0244 or ECSF_0850 or ECSF_1329 or ECSF_2097 | -
CYStex: L-cysteine transport via diffusion (extracellular to periplasm) | L-Cysteine [extracellular space] <-> L-Cysteine [periplasm] | several | - | ECSF_0244 or ECSF_0850 or ECSF_1329 or ECSF_2097 | -
CSNtex: Cytosine transport via diffusion (extracellular to periplasm) | Cytosine [extracellular space] <-> Cytosine [periplasm] | several | - | ECSF_0244 or ECSF_0850 or ECSF_1329 or ECSF_2097 | -
CYTDtex: Cytidine transport via diffusion (extracellular to periplasm) | Cytidine [extracellular space] <-> Cytidine [periplasm] | several | - | ECSF_0244 or ECSF_0850 or ECSF_1329 or ECSF_2097 | -
D_LACtex: D-lactate transport via diffusion (extracellular to periplasm) | D-Lactate [extracellular space] <-> D-Lactate [periplasm] | several | - | ECSF_0244 or ECSF_0850 or ECSF_1329 or ECSF_2097 | -
CU2tex: Copper (Cu+2) transport via diffusion (extracellular to periplasm) | Copper [extracellular space] <-> Copper [periplasm] | several | - | ECSF_2097 or ECSF_0244 or ECSF_0850 or ECSF_1329 | -
CUtex: Copper (Cu+1) transport via diffusion (extracellular to periplasm) | Cu+ [extracellular space] <-> Cu+ [periplasm] | several | - | ECSF_0244 or ECSF_0850 or ECSF_1329 or ECSF_2097 | -
DCAtex: Decanoate transport via diffusion (extracellular to periplasm) | Decanoate (n-C10:0) [extracellular space] <-> Decanoate (n-C10:0) [periplasm] | several | - | ECSF_0244 or ECSF_0850 or ECSF_1329 or ECSF_2097 | -
DCMPtex: DCMP transport via diffusion (extracellular to periplasm) | DCMP [extracellular space] <-> DCMP [periplasm] | several | - | ECSF_0244 or ECSF_0850 or ECSF_1329 or ECSF_2097 | -
DALAtex: D-Alanine transport via diffusion (extracellular to periplasm) | D-Alanine [extracellular space] <-> D-Alanine [periplasm] | several | - | ECSF_0244 or ECSF_0850 or ECSF_1329 or ECSF_2097 | -
DAMPtex: DAMP transport via diffusion (extracellular to periplasm) | DAMP [extracellular space] <-> DAMP [periplasm] | several | - | ECSF_0244 or ECSF_0850 or ECSF_1329 or ECSF_2097 | -
DDGLCNtex: 2-dehydro-3-deoxy-D-gluconate transport via diffusion (extracellular to periplasm) | 2-Dehydro-3-deoxy-D-gluconate [extracellular space] <-> 2-Dehydro-3-deoxy-D-gluconate [periplasm] | several | - | ECSF_0850 or ECSF_1329 or ECSF_2097 or ECSF_0244 | -
DAPtex: 1,5-Diaminopentane transport via diffusion (extracellular to periplasm) | 1,5-Diaminopentane [extracellular space] <-> 1,5-Diaminopentane [periplasm] | several | - | ECSF_0244 or ECSF_0850 or ECSF_1329 or ECSF_2097 | -
DGMPtex: DGMP transport via diffusion (extracellular to periplasm) | DGMP [extracellular space] <-> DGMP [periplasm] | several | - | ECSF_0244 or ECSF_0850 or ECSF_1329 or ECSF_2097 | -
DGSNtex: Deoxyguanosine transport via diffusion (extracellular to periplasm) | Deoxyguanosine [extracellular space] <-> Deoxyguanosine [periplasm] | several | - | ECSF_0244 or ECSF_0850 or ECSF_1329 or ECSF_2097 | -
DHAtex: Dihydroxyacetone transport via diffusion (extracellular to periplasm) | Dihydroxyacetone [extracellular space] <-> Dihydroxyacetone [periplasm] | several | - | ECSF_0244 or ECSF_0850 or ECSF_1329 or ECSF_2097 | -
DMSOtex: Dimethyl sulfoxide transport via diffusion (extracellular to periplasm) | Dimethyl sulfoxide [extracellular space] <-> Dimethyl sulfoxide [periplasm] | several | - | ECSF_0244 or ECSF_0850 or ECSF_1329 or ECSF_2097 | -
DMStex: Dimethyl sulfide transport via diffusion (extracellular to periplasm) | Dimethyl sulfide [extracellular space] <-> Dimethyl sulfide [periplasm] | several | - | ECSF_0244 or ECSF_0850 or ECSF_1329 or ECSF_2097 | -
DOPAtex: Dopamine transport via diffusion (extracellular to periplasm) | Dopamine [extracellular space] <-> Dopamine [periplasm] | several | - | ECSF_0244 or ECSF_0850 or ECSF_1329 or ECSF_2097 | -
DOXRBCNtex: Doxorubicin transport via diffusion (extracellular to periplasm) | Doxorubicin [extracellular space] <-> Doxorubicin [periplasm] | several | - | ECSF_1329 or ECSF_2097 or ECSF_0850 or ECSF_0244 | -
DSERtex: D-serine transport via diffusion (extracellular to periplasm) | D-Serine [extracellular space] <-> D-Serine [periplasm] | several | - | ECSF_0244 or ECSF_0850 or ECSF_1329 or ECSF_2097 | -
DIMPtex: DIMP transport via diffusion (extracellular to periplasm) | DIMP C10H12N4O7P [extracellular space] <-> DIMP C10H12N4O7P [periplasm] | several | - | ECSF_0244 or ECSF_0850 or ECSF_1329 or ECSF_2097 | -
DTMPtex: DTMP transport via diffusion (extracellular to periplasm) | DTMP [extracellular space] <-> DTMP [periplasm] | several | - | ECSF_0244 or ECSF_0850 or ECSF_1329 or ECSF_2097 | -
DUMPtex: DUMP transport via diffusion (extracellular to periplasm) | DUMP [extracellular space] <-> DUMP [periplasm] | several | - | ECSF_0244 or ECSF_0850 or ECSF_1329 or ECSF_2097 | -
DINStex: Deoxyinosine transport via diffusion (extracellular to periplasm) | Deoxyinosine [extracellular space] <-> Deoxyinosine [periplasm] | several | - | ECSF_0244 or ECSF_0850 or ECSF_1329 or ECSF_2097 | -
ETHAtex: Ethanolamine transport via diffusion (extracellular) | Ethanolamine [extracellular space] <-> Ethanolamine [periplasm] | several | - | ECSF_0244 or ECSF_0850 or ECSF_1329 or ECSF_2097 | -
ETHSO3tex: Ethanesulfonate transport via diffusion (extracellular to periplasm) | Ethanesulfonate [extracellular space] <-> Ethanesulfonate [periplasm] | several | - | ECSF_0244 or ECSF_0850 or ECSF_1329 or ECSF_2097 | -
ETOHtex: Ethanol transport via diffusion (extracellular to periplasm) | Ethanol [extracellular space] <-> Ethanol [periplasm] | several | - | ECSF_0244 or ECSF_0850 or ECSF_1329 or ECSF_2097 | -
F6Ptex: Fructose 6-phosphate transport via diffusion (extracellular to periplasm) | D-Fructose 6-phosphate [extracellular space] <-> D-Fructose 6-phosphate [periplasm] | several | - | ECSF_0244 or ECSF_0850 or ECSF_1329 or ECSF_2097 | -
FORtex: Formate transport via diffusion (extracellular to periplasm) | Formate [extracellular space] <-> Formate [periplasm] | several | - | ECSF_0244 or ECSF_0850 or ECSF_1329 or ECSF_2097 | -
FRULYStex: Fructoselysine transporter via diffusion (extracellular) | Fructoselysine [extracellular space] <-> Fructoselysine [periplasm] | several | - | ECSF_0244 or ECSF_0850 or ECSF_1329 or ECSF_2097 | -
FRUURtex: D-fructuronate transport via diffusion (extracellular) | D-Fructuronate [extracellular space] <-> D-Fructuronate [periplasm] | several | - | ECSF_0244 or ECSF_0850 or ECSF_1329 or ECSF_2097 | -
G1Ptex: D-glucose 1-phosphate transport via diffusion | D-Glucose 1-phosphate [extracellular space] <-> D-Glucose 1-phosphate [periplasm] | several | - | ECSF_0244 or ECSF_0850 or ECSF_1329 or ECSF_2097 | -
FRUtex: D-fructose transport via diffusion (extracellular to periplasm) | D-Fructose [extracellular space] <-> D-Fructose [periplasm] | several | - | ECSF_0244 or ECSF_0850 or ECSF_1329 or ECSF_2097 | -
FUCtex: L-fucose transport via diffusion (extracellular to periplasm) | L-Fucose [extracellular space] <-> L-Fucose [periplasm] | several | - | ECSF_0244 or ECSF_0850 or ECSF_1329 or ECSF_2097 | -
FUMtex: Fumarate transport via diffusion (extracellular to periplasm) | Fumarate [extracellular space] <-> Fumarate [periplasm] | several | - | ECSF_0244 or ECSF_0850 or ECSF_1329 or ECSF_2097 | -
FUSAtex: Fusidic acid transport via diffusion (extracellular to periplasm) | Fusidic acid [extracellular space] <-> Fusidic acid [periplasm] | several | - | ECSF_1329 or ECSF_2097 or ECSF_0850 or ECSF_0244 | -
GALTtex: Galactitol transport via diffusion (extracellular to periplasm) | Galactitol [extracellular space] <-> Galactitol [periplasm] | several | - | ECSF_0244 or ECSF_0850 or ECSF_1329 or ECSF_2097 | -
G3PCtex: Glycero-3-phosphocholine transport via diffusion (extracellular to periplasm) | Sn-Glycero-3-phosphocholine [extracellular space] <-> Sn-Glycero-3-phosphocholine [periplasm] | several | - | ECSF_0244 or ECSF_0850 or ECSF_1329 or ECSF_2097 | -
G3PEtex: Glycero-3-phosphoethanolamine transport via diffusion (extracellular to periplasm) | Sn-Glycero-3-phosphoethanolamine [extracellular space] <-> Sn-Glycero-3-phosphoethanolamine [periplasm] | several | - | ECSF_0850 or ECSF_1329 or ECSF_2097 or ECSF_0244 | -
GALURtex: D-galacturonate transport via diffusion (extracellular to periplasm) | D-Galacturonate [extracellular space] <-> D-Galacturonate [periplasm] | several | - | ECSF_0244 or ECSF_0850 or ECSF_1329 or ECSF_2097 | -
G3PGtex: Glycerophoglycerol transport via diffusion (extracellular to periplasm) | Glycerophosphoglycerol [extracellular space] <-> Glycerophosphoglycerol [periplasm] | several | - | ECSF_0244 or ECSF_0850 or ECSF_1329 or ECSF_2097 | -
G3PItex: Glycero-3-phospho-1-inositol transport via diffusion (extracellular to periplasm) | Sn-Glycero-3-phospho-1-inositol [extracellular space] <-> Sn-Glycero-3-phospho-1-inositol [periplasm] | several | - | ECSF_0244 or ECSF_0850 or ECSF_1329 or ECSF_2097 | -
GALtex: D-galactose transport via diffusion (extracellular to periplasm) | D-Galactose [extracellular space] <-> D-Galactose [periplasm] | several | - | ECSF_0244 or ECSF_0850 or ECSF_1329 or ECSF_2097 | -
GAMAN6Ptex: D-glucosamine 6-phosphate transport via diffusion (extracellular to periplasm) | D-Glucosamine 6-phosphate [extracellular space] <-> D-Glucosamine 6-phosphate [periplasm] | several | - | ECSF_0244 or ECSF_0850 or ECSF_1329 or ECSF_2097 | -
G3PStex: Glycerophosphserine transport via diffusion (extracellular to periplasm) | Glycerophosphoserine [extracellular space] <-> Glycerophosphoserine [periplasm] | several | - | ECSF_0244 or ECSF_0850 or ECSF_1329 or ECSF_2097 | -
GAMtex: D-glucosamine transport via diffusion (extracellular to periplasm) | D-Glucosamine [extracellular space] <-> D-Glucosamine [periplasm] | several | - | ECSF_0244 or ECSF_0850 or ECSF_1329 or ECSF_2097 | -
GBBTNtex: Gamma-butyrobetaine transport via diffusion (extracellular to periplasm) | Gamma-butyrobetaine [extracellular space] <-> Gamma-butyrobetaine [periplasm] | several | - | ECSF_0244 or ECSF_0850 or ECSF_1329 or ECSF_2097 | -
G6Ptex: Glucose 6-phosphate transport via diffusion (extracellular to periplasm) | D-Glucose 6-phosphate [extracellular space] <-> D-Glucose 6-phosphate [periplasm] | several | - | ECSF_0244 or ECSF_0850 or ECSF_1329 or ECSF_2097 | -
GAL1Ptex: D-galactose 1-phosphate transport via diffusion (extracellular to periplasm) | Alpha-D-Galactose 1-phosphate [extracellular space] <-> Alpha-D-Galactose 1-phosphate [periplasm] | several | - | ECSF_0244 or ECSF_0850 or ECSF_1329 or ECSF_2097 | -
GALBDtex: Beta D-galactose transport via diffusion (extracellular to periplasm) | Beta D-Galactose [extracellular space] <-> Beta D-Galactose [periplasm] | several | - | ECSF_0244 or ECSF_0850 or ECSF_1329 or ECSF_2097 | -
GDPtex: GDP transport via diffusion (extracellular to periplasm) | GDP [extracellular space] <-> GDP [periplasm] | several | - | ECSF_1329 or ECSF_2097 or ECSF_0850 or ECSF_0244 | -
GALCTNLtex: L-galactonate transport via diffusion (extracellular to periplasm) | L-Galactonate [extracellular space] <-> L-Galactonate [periplasm] | several | - | ECSF_2097 or ECSF_1329 or ECSF_0850 or ECSF_0244 | -
GALCTNtex: D-galactonate transport via diffusion (extracellular to periplasm) | D-Galactonate [extracellular space] <-> D-Galactonate [periplasm] | several | - | ECSF_0244 or ECSF_0850 or ECSF_1329 or ECSF_2097 | -
GALCTtex: D-galactarte transport via diffusion (extracellular to periplasm) | D-Galactarate [extracellular space] <-> D-Galactarate [periplasm] | several | - | ECSF_0244 or ECSF_0850 or ECSF_1329 or ECSF_2097 | -
FALDtex: Formaldehyde transport via diffusion (extracellular to periplasm) | Formaldehyde [extracellular space] <-> Formaldehyde [periplasm] | several | - | ECSF_0244 or ECSF_0850 or ECSF_1329 or ECSF_2097 | -
GLCNtex: D-gluconate transport via diffusion (extracellular to periplasm) | D-Gluconate [extracellular space] <-> D-Gluconate [periplasm] | several | - | ECSF_0244 or ECSF_0850 or ECSF_1329 or ECSF_2097 | -
GLNtex: L-glutamine transport via diffusion (extracellular to periplasm) | L-Glutamine [extracellular space] <-> L-Glutamine [periplasm] | several | - | ECSF_0244 or ECSF_0850 or ECSF_1329 or ECSF_2097 | -
GLCRtex: D-glucarate transport via diffusion (extracellular to periplasm) | D-Glucarate [extracellular space] <-> D-Glucarate [periplasm] | several | - | ECSF_0244 or ECSF_0850 or ECSF_1329 or ECSF_2097 | -
GLCUR1Ptex: D-glucuronate 1-phosphate transport via diffusion (extracellular to periplasm) | D-Glucuronate 1-phosphate [extracellular space] <-> D-Glucuronate 1-phosphate [periplasm] | several | - | ECSF_0244 or ECSF_0850 or ECSF_1329 or ECSF_2097 | -
GLCURtex: D-glucuronat transport via diffusion (extracellular to periplasm) | D-Glucuronate [extracellular space] <-> D-Glucuronate [periplasm] | several | - | ECSF_0244 or ECSF_0850 or ECSF_1329 or ECSF_2097 | -
GLCtex_copy1: Glucose transport via diffusion (extracellular to periplasm) | D-Glucose [extracellular space] <-> D-Glucose [periplasm] | several | - | ECSF_0244 or ECSF_0850 or ECSF_1329 or ECSF_2097 | -
GLYtex: Glycine transport via diffusion (extracellular to periplasm) | Glycine [extracellular space] <-> Glycine [periplasm] | several | - | ECSF_0244 or ECSF_0850 or ECSF_1329 or ECSF_2097 | -
GLUtex: L-glutamate transport via diffusion (extracellular to periplasm) | L-Glutamate [extracellular space] <-> L-Glutamate [periplasm] | several | - | ECSF_0244 or ECSF_0850 or ECSF_1329 or ECSF_2097 | -
GLYALDtex: Glyceraldehyde transport via diffusion (extracellular to periplasm) | D-Glyceraldehyde [extracellular space] <-> D-Glyceraldehyde [periplasm] | several | - | ECSF_0244 or ECSF_0850 or ECSF_1329 or ECSF_2097 | -
GLYBtex: Glycine betaine transport via diffusion (extracellular to periplasm) | Glycine betaine [extracellular space] <-> Glycine betaine [periplasm] | several | - | ECSF_0244 or ECSF_0850 or ECSF_1329 or ECSF_2097 | -
GMPtex: GMP transport via diffusion (extracellular to periplasm) | GMP [extracellular space] <-> GMP [periplasm] | several | - | ECSF_1329 or ECSF_2097 or ECSF_0244 or ECSF_0850 | -
GLYC2Ptex: Glycerol-2-phosphate transport via diffusion (extracellular to periplasm) | Glycerol 2-phosphate [extracellular space] <-> Glycerol 2-phosphate [periplasm] | several | - | ECSF_2097 or ECSF_0244 or ECSF_0850 or ECSF_1329 | -